Sarcoglycan-sarcospan-syntrophin-dystrobrevin complex
Mus musculus, CORUM

The authors consider that the sarcoglycan-sarcospan complex is linked to the signaling protein neuronal nitric oxide synthase via alpha-syntrophin associated with dystrobrevin.

Functions: muscle contraction; muscle organ development; plasma membrane
Disease: Sarcoglycan complex (SGC) is involved in muscular dystrophy and cardiomyopathy (PMID:15117830).
Cell line: muscle
Purification: chromatography technologies; coimmunoprecipitation
Reference: PMID 10767327

Subunits (8):
- Dtna (dystrobrevin alpha): Dystrobrevin alpha
- Sgca (sarcoglycan, alpha (dystrophin-associated glycoprotein)): Alpha-sarcoglycan
- Sgcb (sarcoglycan, beta (dystrophin-associated glycoprotein)): Beta-sarcoglycan
- Sgcd (sarcoglycan, delta (dystrophin-associated glycoprotein)): Delta-sarcoglycan
- Sgcg (sarcoglycan, gamma (dystrophin-associated glycoprotein)): Gamma-sarcoglycan
- Snta1 (syntrophin, acidic 1): Alpha-1-syntrophin
- Sntb1 (syntrophin, basic 1): Beta-1-syntrophin
- Sspn (sarcospan): Sarcospan
